L-alanine degradation via dehydrogenase pathway in Halomonas elongata (strain ATCC 33173 / DSM 2581 / NBRC 15536 / NCIMB 2198 / 1H9)

Class: Amino-acid degradation

Sub-pathway: NH(3) and pyruvate from L-alanine
Step 1 of 1: Alanine dehydrogenase, gene ald (HELO_3819), UniProt E1V931, EC 1.4.1.1
  L-alanine + NAD(+) + H2O = pyruvate + NH4(+) + NADH + H(+) [RHEA:18405] PMID:28081159
  Cofactors: Mg(2+)
  Evidence for the pathway: by similarity
